benzo(e)pyrene
Mus musculus, Comparative Toxicogenomics Database, MeSH C026487

Benzo(e)pyrene results in increased expression of mRNA:
- Cyp1a1, Cyp1b1 (PMID 12117779)

Interactions in context:
- AHR affects the susceptibility to benzo(e)pyrene (PMID 12117779)
